P4hb (MGI:MGI:97464)
Organism: Mus musculus
Type: Gene Ontology causal activity model

Annotated activities:
- P4hb acts causally upstream of or within peptidyl-proline hydroxylation to 4-hydroxy-L-proline [sequence orthology: PMID 7753822]
- P4hb acts causally upstream of or within cellular response to interleukin-7 [direct assay: PMID 29581031]
Other statements:
- P4hb (contributes to procollagen-proline 4-dioxygenase activity) [sequence orthology: GO_REF:0000008]
- P4hb (located in endoplasmic reticulum) [direct assay: PMID 9493907]
- P4hb (part of procollagen-proline 4-dioxygenase complex) [sequence orthology: GO_REF:0000008]